A biosynthetic gene cluster
Organism: Streptomyces sp. (NCBI taxon 1931)
Biosynthetic class: ribosomal, RiPP
Locus: LC381634.1, positions 10368-22235
Annotation: completeness unknown, quality questionable.

Genes, in cluster order
- mslR1 (BBD82036.1): LuxR family transcriptional regulator. predicted role: regulatory
- mslG (BBD82037.1): sensor histidine kinase. predicted role: regulatory
- mslD1 (BBD82038.1): ABC transporter. predicted role: transport
- mslD2 (BBD82039.1): ABC transporter
- mslA (BBD82040.1): MS-271 precursor peptide
- mslC (BBD82041.1): asparagine synthetase. predicted role: biosynthetic; domains Asn_synthase
- mslB1 (BBD82042.1): PqqD family protein. predicted role: biosynthetic, additional; domains Lasso_Fused_RRE, Stand_Alone_Lasso_RRE, PF05402
- mslB2 (BBD82043.1): cysteine protease. predicted role: biosynthetic; domains PF13471
- mslD3 (BBD82044.1): ABC transporter. predicted role: transport
- mslD4 (BBD82045.1): ABC transporter. predicted role: transport
- mslE (BBD82046.1): DoxX family protein
- mslF (BBD82047.1): protein disulfide isomerase
- mslH (BBD82048.1): hypothetical protein
- mslR2 (BBD82049.1): LuxR family transcriptional regulator. predicted role: regulatory

References: PMID 29974638

This cluster makes siamycin I (MIBiG BGC0001920).

Compounds
- siamycin I: C97H131N23O26S4, 2161.8518 Da; SMILES CC[C@H](C)[C@H]1C(=O)N[C@H](C(=O)N[C@@H](CSSC[C@H]2C(=O)N[C@H](C(=O)N[C@H]3CC(=O)N[C@@H](CSSC[C@@H](C(=O)NCC(=O)N[C@H](C(=O)N[C@H](C(=O)N1)C)CC4=CC=C(C=C4)O)NC(=O)CNC(=O)[C@@H](NC(=O)[C@@H](NC3=O)CC5=CC=CC=C5)C)C(=O)N[C@H](C(=O)NCC(=O)N[C@H](C(=O)NCC(=O)N[C@H](C(=O)N2)CO)C(C)C)CC(C)C)CC(=O)N)C(=O)N[C@@H](CC6=CC=CC=C6)C(=O)N[C@@H](CC7=CNC8=CC=CC=C87)C(=O)O)C(C)C; bioactivity: antibacterial, antiviral; database ids pubchem:16130275